Reaction class: C1x-C1y:*-O1a:C1x+C1x-C1x+C1x; C1x-C1y:*-O1a:C1x+C2x-C1x+C2x
KEGG reaction class RC01613 (atom-type changes at the reaction centre, the different atoms and the matched atoms)

## Substrate-product pairs
  alpha-Carotene / Lutein

## Reactions
  alpha-Carotene <=> Lutein (R06964)
